Reaction catalysed:
- 4-isopropenyl-7-methyloxepan-2-one + H2O = 6-hydroxy-3-isopropenylheptanoate + H(+)
- 7-isopropyl-4-methyloxepan-2-one + H2O = 6-hydroxy-3,7-dimethyloctanoate + H(+)
Rhea reactions: 4-isopropenyl-7-methyloxepan-2-one + H2O = 6-hydroxy-3-isopropenylheptanoate + H(+) (RHEA:32507); (4R,7R)-4-isopropenyl-7-methyloxepan-2-one + H2O = (3R,6R)-6-hydroxy-3-isopropenylheptanoate + H(+) (RHEA:32511); (4S,7R)-4-isopropenyl-7-methyloxepan-2-one + H2O = (3S,6R)-6-hydroxy-3-isopropenylheptanoate + H(+) (RHEA:32515); (4R,7S)-7-isopropyl-4-methyloxepan-2-one + H2O = (3R,6S)-6-hydroxy-3,7-dimethyloctanoate + H(+) (RHEA:32591); 7-isopropyl-4-methyloxepan-2-one + H2O = 6-hydroxy-3,7-dimethyloctanoate + H(+) (RHEA:32595)

Swiss-Prot proteins (1 in 1 organisms):
- Rhodococcus erythropolis (Arthrobacter picolinophilus): mlhB (Q9EX73)

This is EC 3.1.1.83, monoterpene epsilon-lactone hydrolase.
Other names: MLH
Class: Hydrolases (EC 3.-.-.-) > Acting on ester bonds (EC 3.1.-.-) > Carboxylic ester hydrolases (EC 3.1.1.-)
Comments:
- Catalyzes the ring opening of epsilon-lactones which are formed during degradation of dihydrocarveol by the Gram-positive bacterium Rhodococcus erythropolis DCL14.
- Also acts on ethyl caproate, indicating that it is an esterase with a preference for lactones (internal cyclic esters).
- Not stereoselective.
